Caption: Novel biomarkers in the pathway between PFAS exposure and gestational diabetes mellitus (GDM) development. PFAS targets the hypothalamic–pituitary–thyroid axis, disrupting thyroid hormone homeostasis, which may contribute to GDM development. While the thyroid may be the main target for hormone disruption, PFAS can also exert toxicity to other tissues involved in this regulatory pathway. Abbreviations: FT3, free triiodothyronine; FT4, free thyroxine; hCG, human chorionic gonadotropin; HOMA-%β, homeostatic model assessments of β-cell function; HOMA-IR, homeostatic model of assessment of insulin resistance; T3, triiodothyronine; T4, thyroxine; TRH, thyrotropin-releasing hormone; TSH, thyrotropin
Paper: A pathway level analysis of PFAS exposure and risk of gestational diabetes mellitus. Rahel L. Birru, et al. Environ Health. 2021;20:63. PMC8141246, F1
Pathway figure: Pathway level analysis of PFAS exposure and risk of gestational diabetes mellitus
